Equation: a flavanone + reduced [NADPH--hemoprotein reductase] + O2 = a 2-hydroxyflavanone + oxidized [NADPH--hemoprotein reductase] + H2O + H(+)
Left side:
- a flavanone [flavanones]: CHEBI:28863; formula C15H2O2R10, charge 0; SMILES *c1c(*)c(*)c(C2Oc3c(*)c(*)c(*)c(*)c3C(=O)C2*)c(*)c1*
- reduced [NADPH--hemoprotein reductase]: GENERIC:11964; reactive part FMNH2 (CHEBI:57618)
- O2 [dioxygen]: CHEBI:15379; formula O2, charge 0; SMILES O=O
Right side:
- a 2-hydroxyflavanone [2-hydroxyflavanones]: CHEBI:141992; formula C15H2O3R10, charge 0; SMILES *c1c(*)c(*)c(C2(O)Oc3c(*)c(*)c(*)c(*)c3C(=O)C2*)c(*)c1*
- oxidized [NADPH--hemoprotein reductase]: GENERIC:11965; reactive part FMN (CHEBI:58210)
- H2O [water]: CHEBI:15377; formula H2O, charge 0; SMILES O
- H(+) [hydron]: CHEBI:15378; formula H, charge 1; SMILES [H+]
Reaction SMILES (left to right): *C1=C(*)C(*)=C(C2OC3=C(C(=O)C2*)C(*)=C(*)C(*)=C3*)C(*)=C1*.CC1=C(C)C=C2C(=C1)NC1=C(NC(=O)NC1=O)N2C[C@H](O)[C@H](O)[C@H](O)COP(=O)([O-])[O-].O=O>>*C1=C(*)C(*)=C(C2(O)OC3=C(C(=O)C2*)C(*)=C(*)C(*)=C3*)C(*)=C1*.CC1=C(C)C=C2C(=C1)/N=C1/C(=O)[N-]C(=O)N=C1N2C[C@H](O)[C@H](O)[C@H](O)COP(=O)([O-])[O-].[H]O[H].[H+]
Status: approved, chemically balanced.
General form of 3 reaction(s):
- (2S)-naringenin + reduced [NADPH--hemoprotein reductase] + O2 = (2S)-2-hydroxynaringenin + oxidized [NADPH--hemoprotein reductase] + H2O + H(+) (RHEA:57588)
- (S)-pinocembrin + reduced [NADPH--hemoprotein reductase] + O2 = (2S)-2-hydroxypinocembrin + oxidized [NADPH--hemoprotein reductase] + H2O + H(+) (RHEA:57592)
- (S)-eriodictyol + reduced [NADPH--hemoprotein reductase] + O2 = (2S)-2-hydroxyeriodictyol + oxidized [NADPH--hemoprotein reductase] + H2O + H(+) (RHEA:57596)

Enzymes curated in Swiss-Prot (2 proteins, 2 organisms):
- Glycyrrhiza echinata (Licorice): CYP93B1 (P93149; physiological direction left-to-right; experimental; PMID:9708921)
- Oryza sativa subsp. japonica (Rice): CYP93G2 (Q5VRI5; physiological direction left-to-right; experimental; PMID:20647377)

Literature: PMID:20647377, PMID:9708921

Enzyme classification: EC 1.14.14.162, flavanone 2-hydroxylase
Gene Ontology function: GO:0033771 flavanone 2-hydroxylase activity
Rhea entry RHEA:57584.
